HPr (Phosphocarrier protein HPr, ptsH, UniProt P0AA04)

Organism: Escherichia coli K-12
EC: 2.7.11.-

Function
Involved in sugar:hydrogen symporter activity. General (non sugar-specific) component of the phosphoenolpyruvate-dependent sugar phosphotransferase system (sugar PTS). This major carbohydrate active-transport system catalyzes the phosphorylation of incoming sugar substrates concomitantly with their translocation across the cell membrane. The phosphoryl group from phosphoenolpyruvate (PEP) is transferred to the phosphoryl carrier protein HPr by enzyme I. Phospho-HPr then transfers it to the permease (enzymes II/III).